MNXR162222: Phospholipase D (18:2(9Z,12Z)/16:0) (phosphatidylethanolamine)

Reaction: 1-9,12-octadecadienoyl-2-hexadecanoyl-sn-glycerol-3-phosphate + ethanolamine = Phosphatidylethanolamine(18:2(9Z,12Z)/16:0) + H2O
Not balanced or not checked.
Compounds:
- 1-9,12-octadecadienoyl-2-hexadecanoyl-sn-glycerol-3-phosphate (MNXM1093562; biggM:pa182n6160)
- ethanolamine (MNXM218; chebi:57603), C2H8NO, charge 1, SMILES [NH3+]CCO
- Phosphatidylethanolamine(18:2(9Z,12Z)/16:0) (MNXM1093889; biggM:pe182n6160)
- H2O (WATER; mnx:WATER), H2O, charge 0, SMILES [H]O[H]

The same reaction in each source database:
- BiGG PLDPE_LNA_PALM_c (Phospholipase D (18:2(9Z,12Z)/16:0) (phosphatidylethanolamine)): Ethanolamine + H+ + 1-9,12-octadecadienoyl-2-hexadecanoyl-sn-glycerol-3-phosphate = H2O H2O + Phosphatidylethanolamine(18:2(9Z,12Z)/16:0)
